BAALC-AS2 (Homo sapiens): relations recorded in Comparative Toxicogenomics Database

BAALC-AS2 is affected by benzo[a]pyrene [PMID 27901495]; rotenone [PMID 29955902]; valproic acid [PMID 29154799].